MNXR137781: L-rhamnotransferase

Reaction: 2 dTDP-beta-L-rhamnose (MNXM1106112) + Pseudomonas aeruginosa LPS core precursor 4+KDO2-lipidA (MNXM12800) = Pseudomonas aeruginosa LPS core precursor 5+KDO2-lipidA (MNXM12801) + 2 dTDP (MNXM152)
Not balanced or not checked.
Compounds:
- dTDP-beta-L-rhamnose (MNXM1106112; chebi:57510), C16H24N2O15P2, charge -2, SMILES CC1=CN([C@H]2C[C@H](O)[C@@H](COP(=O)([O-])OP(=O)([O-])O[C@H]3O[C@@H](C)[C@H](O)[C@@H](O)[C@H]3O)O2)C(=O)NC1=O
- Pseudomonas aeruginosa LPS core precursor 4+KDO2-lipidA (MNXM12800; seedM:cpd17061)
- Pseudomonas aeruginosa LPS core precursor 5+KDO2-lipidA (MNXM12801; seedM:cpd17062)
- dTDP (MNXM152; chebi:58369), C10H13N2O11P2, charge -3, SMILES CC1=CN([C@H]2C[C@H](O)[C@@H](COP(=O)([O-])OP(=O)([O-])[O-])O2)C(=O)NC1=O

The same reaction in each source database:
- ModelSEED rxn13868 (L-rhamnotransferase; PA_CORE5s): 2 H+ + 2 dTDP-rhamnose + Pseudomonas aeruginosa LPS core precursor 4+KDO2-lipidA = 2 dTDP + Pseudomonas aeruginosa LPS core precursor 5+KDO2-lipidA
